Biosynthesis of lysolipin I in Streptomyces tendae

Organism: Streptomyces tendae (NCBI taxon 1932)
Biosynthetic class: PKS
Locus: AM492533.1
Annotation: completeness unknown, quality questionable.

Compounds
- lysolipin I: C29H24ClNO11, 597.1038 Da; SMILES [H][C@]12OCOC3=C1C(=C(O)C1=C3OC3=C(OC)C(Cl)=CC=C3C1=O)C1=C(O)C3=C(C=C1[C@H]2OC)[C@H](O)[C@H](OC)N(C)C3=O; bioactivity: antibacterial; database ids npatlas:NPA04366

Genes, in cluster order
- CAM34331.1 (121 aa, - strand): hypothetical protein
- llpRV (CAM34332.1; 293 aa, + strand): putative DNA-binding protein
- llpY (CAM34333.1; 240 aa, + strand): hypothetical protein
- llpP (CAM34334.1; 517 aa, + strand): hypothetical protein
- llpRI (CAM34335.1; 204 aa, + strand): putative PadR family transcriptional regulator
- llpOI (CAM34336.1; 461 aa, + strand): putative FAD-depending monooxygenase. predicted role: other
- llpJ (CAM34337.1; 68 aa, - strand): hypothetical protein
- llpOII (CAM34338.1; 103 aa, - strand): putative monooxygenase
- llpOIII (CAM34339.1; 119 aa, - strand): putative monooxygenase
- llpZI (CAM34340.1; 250 aa, - strand): putative 3-oxoacyl-ACP reductase. predicted role: biosynthetic, additional; domain order PKS_KR; EC 1.1.1.100
- llpB (CAM34341.1; 153 aa, - strand): hypothetical protein
- llpCI (CAM34342.1; 155 aa, - strand): putative polyketide cyclase. predicted role: biosynthetic, additional; domain order Polyketide_cyc2
- llpD (CAM34343.1; 86 aa, - strand): putative acyl carrier protein (ACP). predicted role: biosynthetic, additional; domain order PP-binding
- llpE (CAM34344.1; 414 aa, - strand): putative beta-ketoacyl synthase beta (CLF). predicted role: biosynthetic; domain order PKS_KS(Iterative-KS); EC 2.3.1.-
- llpF (CAM34345.1; 429 aa, - strand): putative polyketide beta-ketoacyl synthase alpha. predicted role: biosynthetic; domain order PKS_KS(Iterative-KS); EC 2.3.1.-
- llpCII (CAM34346.1; 142 aa, - strand): putative polyketide cyclase. predicted role: biosynthetic, additional; domains MannoseP_isomer
- llpCIII (CAM34347.1; 111 aa, - strand): putative polyketide cyclase. predicted role: biosynthetic, additional
- llpU (CAM34348.1; 227 aa, - strand): putative short-chain dehydrogenase/reductase SDR. predicted role: biosynthetic, additional; domain order PKS_KR; EC 1.1.1.184
- llpG (CAM34349.1; 378 aa, + strand): putative inactive gylcosyltransferase. predicted role: biosynthetic, additional; domains MGT
- llpA (CAM34350.1; 614 aa, + strand): putative amide synthase. predicted role: biosynthetic, additional; domains GATase_7, Asn_synthase
- llpRII (CAM34351.1; 222 aa, + strand): putative transcriptional regulator, TNENA/THI-4 family
- llpOIV (CAM34352.1; 402 aa, + strand): putative cytochrome P450 hydroxylase. predicted role: biosynthetic, additional; domains p450; EC 1.14.-.-
- llpK (CAM34353.1; 66 aa, + strand): putative 3Fe-S ferredoxin. predicted role: other
- llpT (CAM34354.1; 122 aa, + strand): LlpT protein
- llpL (CAM34355.1; 281 aa, - strand): hypothetical protein. predicted role: other
- llpOV (CAM34356.1; 397 aa, - strand): putative FAD-depending monooxygenase. predicted role: other; EC 1.14.13.-
- llpN (CAM34357.1; 468 aa, - strand): putative major facilitator superfamily permease. predicted role: transport
- llpRIII (CAM34358.1; 204 aa, - strand): putative transcriptional regulator
- llpOVI (CAM34359.1; 399 aa, - strand): putative cytochrome P450 dependend monoxygenase. predicted role: biosynthetic, additional; domains p450; EC 1.14.-.-
- llpMI (CAM34360.1; 352 aa, - strand): putative O-methyltransferase. predicted role: biosynthetic, additional; EC 2.1.1.-
- llpOVII (CAM34361.1; 407 aa, - strand): putative cytochrome P450 dependend hydroxylase. predicted role: biosynthetic, additional; domains p450; EC 1.14.-.-
- llpMII (CAM34362.1; 342 aa, - strand): putative methyltransferase. predicted role: biosynthetic, additional; EC 2.1.1.-
- llpOVIII (CAM34363.1; 541 aa, + strand): putative FAD-binding monooxygenase, PheA/TfdB family. predicted role: biosynthetic, additional; domains Pyr_redox_2, DAO; EC 1.14.13.-
- llpMIII (CAM34364.1; 338 aa, + strand): putative O-methyltransferase. predicted role: biosynthetic, additional; EC 2.1.1.-
- llpQ (CAM34365.1; 149 aa, - strand): hypothetical protein
- llpZII (CAM34366.1; 284 aa, - strand): putative F420-dependend reductase. predicted role: biosynthetic, additional
- llpMIV (CAM34367.1; 333 aa, - strand): putative O-methyltransferase. predicted role: biosynthetic, additional; EC 2.1.1.-
- llpS (CAM34368.1; 293 aa, - strand): putative dehydrogenase. predicted role: biosynthetic, additional; EC 1.1.1.-
- llpV (CAM34369.1; 129 aa, - strand): hypothetical protein
- llpZIII (CAM34370.1; 245 aa, - strand): putative 3-oxoacyl-ACP reductase. predicted role: biosynthetic, additional; domain order PKS_KR; EC 1.1.1.100
- llpH (CAM34371.1; 462 aa, - strand): putative non-heme halogenase. predicted role: biosynthetic, additional; domains Trp_halogenase
- llpRIV (CAM34372.1; 613 aa, - strand): putative transcriptional activator, SARP family. predicted role: regulatory
- llpZIV (CAM34373.1; 255 aa, + strand): putative reductase. predicted role: biosynthetic, additional; domain order PKS_KR; EC 1.1.1.-
- llpMV (CAM34374.1; 226 aa, - strand): O-methyltransferase
- llpMVI (CAM34375.1; 338 aa, - strand): putative O-methyltransferase. predicted role: biosynthetic, additional; EC 2.1.1.-
- ORF47 (CAM34376.1; 133 aa, - strand): putative terminal protein

References: PMID 20399259